Complex: Kcna1-Kcna5 complex
Species: Rattus norvegicus
Database: CORUM
Description: Proteomic analysis of rat brain Kv1.1 channels by affinity purification and nano-LC mass spectrometry showed that the Kv1.1 protein is assembled into complexes with a variety of molecules. Kv1.5, one of these proteins, was purified with Kv1.1 from CNS plasma membranes and identified by nano-LC mass spectrometry.
Synonyms: Kv1.1-Kv1.5 complex
Functions: plasma membrane; potassium channel complex
Cell line: rat brain
Purification: mass spectrometry studies of complexes
Reference: PMID 16504945

Subunits (2):
- Kcna5 (potassium voltage-gated channel subfamily A member 5): Potassium voltage-gated channel subfamily A member 5
- Kcna1 (potassium voltage-gated channel subfamily A member 1): Potassium voltage-gated channel subfamily A member 1
